# Loganin pentaacetate
KEGG compound C11663

## Properties
  Formula: C27H36O15
  Exact mass: 600.2054
  Mol weight: 600.5657

## Classification
  Lipids > PR  Prenol lipids > PR01 Isoprenoids > PR0102 C10 isoprenoids (monoterpenes) > PR010207 Iridoid, 10-alkyliridoid and secoiridoid monoterpenoids
  Glycosides > O-glycosides > Iridoid glycosides

## Cross-references
  CAS: 20586-11-2
  PubChem: 13828
  ChEBI: 6514
  LIPIDMAPS: LMPR0102070030
  3DMET: B04296
  NIKKAJI: J129.087H
